Receptor: SCN11A
Organism: Homo sapiens
Protein name: Sodium channel protein type 11 subunit alpha

Ligands in cell-cell communication lists:
- Cocaine: listed by MetaLinksDB; metabolite inhibition; score 800
- FGF11 (Fibroblast growth factor 11): listed by NicheNet v2
- FGF12 (Fibroblast growth factor 12): listed by NicheNet v2
- FGF13 (Fibroblast growth factor 13): listed by NicheNet v2
- FGF14 (Fibroblast growth factor 14): listed by NicheNet v2
- Phenytoin: listed by MetaLinksDB; metabolite inhibition; score 816
- Valproic acid: listed by MetaLinksDB; metabolite inhibition; score 800